Pathway: carbapenem biosynthesis
Organism: Pectobacterium carotovorum subsp. carotovorum (Erwinia carotovora subsp. carotovora)

Class: Antibiotic biosynthesis

Member: Carbapenam-3-carboxylate synthase, gene carA, UniProt Q9XB61, EC 6.3.3.6
  (2S,5S)-5-carboxymethylproline + ATP = (3S,5S)-carbapenam-3-caboxylate + AMP + diphosphate + H(+) [RHEA:36703] PMID:12820893, PMID:17658887, PMID:19371088
Member: Carboxymethylproline synthase, gene carB, UniProt Q9XB60, EC 2.3.1.226
  (S)-1-pyrroline-5-carboxylate + malonyl-CoA + H2O + H(+) = (2S,5S)-5-carboxymethylproline + CO2 + CoA [RHEA:36663] PMID:14625287, PMID:15595850
  Evidence for the pathway: curator inference (PMID:14625287)
Member: Carbapenem antibiotics biosynthesis protein CarD, gene carD, UniProt Q9XB58
